# ITGA3-ITGB1 complex

Organism: Homo sapiens

## Subunits
Integrin alpha-3 (ITGA3, UniProt P26006). Integrin alpha-3/beta-1 is a receptor for fibronectin, laminin, collagen, epiligrin, thrombospondin and CSPG4. Integrin alpha-3/beta-1 provides a docking site for FAP (seprase) at invadopodia plasma membranes in a collagen-dependent manner and hence may participate in the adhesion, formation of invadopodia and matrix degradation processes, promoting cell invasion. Alpha-3/beta-1 may mediate with LGALS3 the stimulation by CSPG4 of endothelial cells migration.
Integrin beta-1 (ITGB1, UniProt P05556)